Cytidine
Rattus norvegicus, Comparative Toxicogenomics Database, MeSH D003562

Cytidine results in increased activity of protein:
- Adora1, Adora2a (PMID 18313046)

Interactions in context:
- Cytidine inhibits the reaction [SLC29A1 protein results in increased uptake of Uridine] (PMID 9353301)

Effects on cell and tissue processes:
- [Clay affects cytidine metabolic process] which results in increased abundance of Cytidine, in Liver (PMID 34517062)
- [colistinmethanesulfonic acid affects cytidine metabolic process] which results in decreased abundance of Cytidine, in Kidney (PMID 35189178)
- [colistinmethanesulfonic acid affects cytidine metabolic process] which results in decreased abundance of Cytidine, in Liver (PMID 35189178)
- [ershiwuwei shanhu affects cytidine metabolic process] which results in decreased abundance of Cytidine, in Liver (PMID 34517062)
